Curated chemical-gene interactions, Comparative Toxicogenomics Database
Organism: Gallotia galloti

Interactions in context:
- ACHE protein results in increased metabolism of the compound (PMID 12389909)

Compound: Acetylthiocholine (MeSH D000122)
